Reaction: NAD+ + 2 H2O + 2 Cob(II)alamin <-> NADH + H+ + 2 Aquacob(III)alamin (SABIO-RK)

Homo sapiens: aquacobalamin reductase (EC 1.16.1.3).
  - Aquacob(III)alamin + H+ + NADH => H2O + Cob(II)alamin + NAD+; pH 7.1, 40 °C; concentration(NADH) 0.0002 M, concentration(Aquacob(III)alamin) 0 to 0.0001 M, Km(Aquacob(III)alamin) 5.74e-05 ± 5.7e-06 M
  - Aquacob(III)alamin + H+ + NADH => Cob(II)alamin + H2O + NAD+; pH 7.1, 40 °C; Km(NADH) 4.9e-06 ± 7e-07 M, concentration(Aquacob(III)alamin) 0.0001 M, concentration(NADH) 0 to 0.0002 M
Homo sapiens: aquacobalamin reductase (EC 1.16.1.3). Source: Mitochondrial NADH- or NADPH-linked aquacobalamin reductase activity is low in human skin fibroblasts with defects in synthesis of cobalamin coenzymes (PMID 9001360).
  - H+ + NADH + Aquacob(III)alamin => NAD+ + H2O + Cob(II)alamin; tissue skin fibroblast cell line WG2161
  - NADH + H+ + Aquacob(III)alamin => NAD+ + H2O + Cob(II)alamin; tissue skin fibroblast cell line WG2161
  values for wildtype, pH 7.1, 40.0 °C: Km(Aquacob(III)alamin) 5.74e-05 M, Km(NADH) 4.9e-06 M
  values for mutant cblC, pH 7.1, 40.0 °C: Km(Aquacob(III)alamin) 9.86e-05 M, Km(Aquacob(III)alamin) 7.95e-05 M, Km(NADH) 1.5e-05 M, Km(NADH) 1.13e-05 M
Rattus norvegicus: aquacobalamin reductase (EC 1.16.1.3).
  - Aquacob(III)alamin + H+ + NADH => Cob(II)alamin + H2O + NAD+; rate law Michaelis-Menten; pH 7, 37 °C; concentration(NADH) 0.0002 M, Km(Aquacob(III)alamin) 3.2e-05 M, concentration(Aquacob(III)alamin) 0 to 0.0001 M, Vmax 2.125e-06 ± 1.92e-07 mol s^-1 g^-1
  - NADH + H+ + Aquacob(III)alamin => Cob(II)alamin + NAD+ + H2O; rate law Michaelis-Menten; pH 7.1, 40 °C; Km(Aquacob(III)alamin) 4.19e-05 M, concentration(NADH) 0.0002 M, Vmax 1.825e-06 ± 2.383e-07 mol s^-1 g^-1
Rattus norvegicus: aquacobalamin reductase (EC 1.16.1.3). Source: Cytochrome b5/cytochrome b5 reductase complex in rat liver microsomes has NADH-linked aquacobalamin reductase activity (PMID 1552368).
  - NADH + H+ + Aquacob(III)alamin => NAD+ + Cob(II)alamin + H2O; tissue liver; rate law Michaelis-Menten; pH 7, 37 °C; concentration(Aquacob(III)alamin) 0.0001 M, Km(NADH) 1e-05 M, concentration(NADH) 0 to 0.0002 M, Vmax 2.125e-06 ± 1.92e-07 mol s^-1 g^-1
Rattus norvegicus: aquacobalamin reductase (EC 1.16.1.3). Source: Identification and characterization of two enzymes involved in the intracellular metabolism of cobalamin. Cyanocobalamin beta-ligand transferase and microsomal cob(III)alamin reductase (PMID 8507652).
  - NADH + Aquacob(III)alamin + H+ => Cob(II)alamin + NAD+ + H2O; tissue liver; rate law Michaelis-Menten; pH 6.8, 40 °C; concentration(NADH) 0.0002 M, Km(Aquacob(III)alamin) 8e-05 M, Vmax 6.667e-05 mol s^-1 g^-1, concentration(Aquacob(III)alamin) 0 to 0.0004 M, concentration(unknown compound) 0.075 mg/ml
  - NADH + Aquacob(III)alamin + H+ => Cob(II)alamin + H2O + NAD+; tissue liver; rate law Michaelis-Menten; pH 6.8, 40 °C; concentration(NADH) 0 to 0.0001 M, concentration(Aquacob(III)alamin) 0.00025 M, Vmax 3.778e-05 mol s^-1 g^-1, Km(NADH) 1.6e-05 M, concentration(unknown compound) 0.075 mg/ml
Rattus norvegicus: aquacobalamin reductase (EC 1.16.1.3). Source: Purification and characterization of aquacobalamin reductases from mammals (PMID 9250994).
  - H+ + Aquacob(III)alamin + NADH => Cob(II)alamin + H2O + NAD+; tissue liver; pH 6.6, 50 °C; Km(Aquacob(III)alamin) 3.2e-05 M, concentration(Aquacob(III)alamin) 0 to 0.0001 M, concentration(NADH) 0 to 0.0002 M, Km(NADH) 1e-05 M
  - H+ + NADH + Aquacob(III)alamin => NAD+ + Cob(II)alamin + H2O; tissue liver; pH 7.1, 40 °C; Km(Aquacob(III)alamin) 4.19e-05 M, concentration(Aquacob(III)alamin) 0 to 0.0001 M, concentration(NADH) 0 to 0.0002 M, Km(NADH) 1.44e-05 M
Rattus norvegicus: aquacobalamin reductase (EC 1.16.1.3), Cyb5r3 (P20070). Source: Cytochrome b5-like hemoprotein/cytochrome b5 reductase complex in rat liver mitochondria has NADH-linked aquacobalamin reductase activity (PMID 8027853).
  - H+ + NADH + Aquacob(III)alamin => NAD+ + H2O + Cob(II)alamin; tissue liver; rate law Michaelis-Menten; pH 7.1, 40 °C; concentration(NADH) 0 to 0.0002 M, concentration(Aquacob(III)alamin) 0.0001 M, Km(NADH) 1.44e-05 M, Vmax 1.825e-06 ± 2.383e-07 mol s^-1 g^-1